Methyl ethyl ketone
KEGG compound C02845
Also called: Ethyl methyl ketone; 2-Butanone; Butan-2-one; MEK

Properties:
* Formula: C4H8O
* Exact mass: 72.0575
* Mol weight: 72.11

Reactions:
* (2R)-2-Hydroxy-2-methylbutanenitrile <=> Methyl ethyl ketone + Hydrogen cyanide (R09358, EC 4.1.2.46)

Classification:
* Lipids > FA  Fatty acyls > FA12 Oxygenated hydrocarbons

Cross-references:
* CAS: 78-93-3
* PubChem: 5784
* LIPIDMAPS: LMFA12000043
* NIKKAJI: J1.960G
